Possible Homo sapiens genes, matched automatically to the figure's text: COL14A1, TRIM54, CAVIN4, PEBP1, MBP

Caption: E. coli peptidoglycan synthesis and d,d-carboxypeptidase gene deletion. (A) The peptidoglycan biosynthesis pathway of E. coli. UDP-GlcNAc, UDP-N-acetylglucosamine; UDP-MurNAc, UDP-N-acetylmuramate; MurA, UDP-N-acetylglucosamine 1-carboxyvinyltransferase; MurB, UDP-N-acetylmuramate dehydrogenase; MurC, UDP-N-acetylmuramate-alanine ligase; MurD, UDP-N-acetylmuramoylalanine–d-glutamate ligase; MurE, UDP-N-acetylmuramoyl-l-alanyl–d-glutamate-2,6-diaminopimelate ligase; MurF, UDP-N-acetylmuramoyl-tripeptide-d-alanyl–d-alanine ligase; MraY, phospho-N-acetylmuramoyl-pentapeptide-transferase; MurG, UDP-N-acetylglucosamine–N-acetylmuramyl-(pentapeptide) pyrophosphoryl-undecaprenol N-acetylglucosamine transferase; MtgA, monofunctional glycosyltransferase; ClassA PBP, penicillin-binding protein 1A; ClassA/B PBP, penicillin-binding protein 1A and penicillin-binding protein 2; DD-CPase, d,d-carboxypeptidases. (B) Nascent peptidoglycan chain synthesis with DD-CPase in the periplasm. During peptidoglycan synthesis, d,d-carboxypeptidases delete the C-terminal d-Ala from the majority of peptidoglycan precursor pentapeptide stem molecules. (C) Deletion of DD-CPase genes dacA and dacB (detailed gene deletion methods and data are included in the supplemental material). 1, BL21 ΔdacA ΔdacB; 2, BL21 ΔdacA ΔdacB::kan; 3, BL21 ΔdacB; and M, standard molecular weight markers.
Paper: Boosting Secretion of Extracellular Protein by Escherichia coli via Cell Wall Perturbation. Haiquan Yang, et al. Appl Environ Microbiol. 2018 Oct 15;84(20):e01382-18. PMC6182897, FIG 1
Pathway figure: Boosting Secretion of Extracellular Protein by Escherichia coli via Cell Wall Perturbation
